Pathway figure: Shh pathway targets and regulatory networks
Paper: John Saunders’ ZPA, Sonic hedgehog and digit identity – how does it really all work?. Jianjian Zhu, et al. Dev Biol. ;429(2):391-400. PMC5540801, F4
Automatic matches of the figure's words to Homo sapiens gene names (unchecked): TBX3, PRDM1, HAND2, ALX4, BOC, GAST, SALL4, BMP4, BMP2, PTCH1, SMO, ETS2, ETS1, SHH, GLI1, HHIP, ETV5, ETV4

Caption: Shh pathway targets and regulatory networks. Interactions are based on both genetic data and on genome-wide transcriptional and chromatin binding analyses. Blue indicates pathway inhibitory interactions, red indicates activating interactions, non-colored circle represents genes with complex activities; lines do not necessarily denote direct interactions and may occur at the transcriptional or protein level; circle sizes have no significance. A. Shh pathway feedback regulation involving signal transduction components. B. Shh pathway feedback regulation by target TFs. For simplicity, only interactions with Shh/GliA and Gli3R are shown and cross-regulation among targets are not indicated (for e.g. Hand2 also regulates Irx3,5 and Tbx3). C. Ectodermal-mesodermal feedback loops operating in Shh pathway to regulate AP patterning and expansion. As noted in the text, expression levels are highly dynamic and some of the regulatory interactions shown occur at different times (e.g. initiation, or termination of feedback loops).
